Pathway: D-ribose degradation
Organism: Bacillus subtilis (strain 168)

Class: Carbohydrate metabolism

Sub-pathway: D-ribose 5-phosphate from beta-D-ribopyranose
Step 1 of 2: D-ribose pyranase, gene rbsD (BSU35930), UniProt P36946, EC 5.4.99.62
  beta-D-ribopyranose = beta-D-ribofuranose [RHEA:25432]
  Location: Cytoplasm
Step 2 of 2: Ribokinase, gene rbsK (BSU35920), UniProt P36945, EC 2.7.1.15
  D-ribose + ATP = D-ribose 5-phosphate + ADP + H(+) [RHEA:13697]
  Cofactors: Mg(2+)
  Regulation: Activated by a monovalent cation that binds near, but not in, the active site. The most likely occupant of the site in vivo is potassium. Ion binding induces a conformational change that may alter substrate affinity.
  Location: Cytoplasm
  Function: Catalyzes the phosphorylation of ribose at O-5 in a reaction requiring ATP and magnesium. The resulting D-ribose-5-phosphate can then be used either for sythesis of nucleotides, histidine, and tryptophan, or as a component of the pentose phosphate pathway.
  Evidence for the pathway: by sequence model
